Organism: Homo sapiens

Steps in order:

Reaction 1: Binding
Inputs: Ptc1 [plasma membrane (integral to plasma membrane)] + Hh-Np {cholesterol modified at 197, fragment at 24-197, palmitoylated at 24} [extracellular]
Outputs: Hh:Ptc1 {form 2} [plasma membrane]
Where:
  Ptc1: any of PTCH1
  Hh-Np: any of DHH, SHH, IHH
  Hh:Ptc1 {form 2} = complex of Ptc1, Hh-Np {palmitoylated at 24, cholesterol modified at 197, fragment at 24-197}
References, PMID: 18583599, 8906787, 11731473, 15205520, 10500113, 19081070, 19147008, 17062662, 8906794
Follows, from another pathway: Secretory pathway of Hh ( Hedgehog signaling pathway )
Followed by: step 2

Reaction 2: Translocation
Inputs: Hh:Ptc1 {form 1}
Outputs: Hh:Ptc1 {form 2}
Compartment: plasma membrane
Where:
  Hh:Ptc1 {form 1} = complex of Ptc1, Hh-Np {cholesterol modified at 197, fragment at 24-197, palmitoylated at 24}
References, PMID: 18583599, 19081070, 19147008, 17641202

Members (4): DHH, IHH, PTCH1, SHH

Name of the pathway: Inactivation of Ptc by Hh ( Hedgehog signaling pathway )
INOH (Pathway Commons 12) MI0026274

References, PMID: 15205520, 17916724, 17182898, 18583599